# ITGA9-ITGB1-ADAM12 complex

Organism: Homo sapiens
Source: CORUM
Purification: affinity chromatography technology
Reference: PMID 10944520

Subunits (3):
- ADAM12 (ADAM metallopeptidase domain 12): Disintegrin and metalloproteinase domain-containing protein 12
- ITGA9 (integrin subunit alpha 9): Integrin alpha-9
- ITGB1 (integrin subunit beta 1): Integrin beta-1

Synonyms: integrin complex
Functions: plasma membrane; cell-cell adhesion
